MNXR183300: sulfide:quinone oxidoreductase

Reaction: hydrogen sulfide (MNXM1366460) + C15602 (MNXM496895) = a quinol (MNXM4100) + trisulfide(2-) (MNXM740987)
Not balanced or not checked.
EC numbers: 1.8.5.-

The same reaction in each source database:
- ModelSEED rxn40041 (sulfide:quinone oxidoreductase): H2S + C15602 = Polysulfide + p-Hydroquinone
